KtnC, Cytochrome P450 (MITE MITE0000265; uniprot A2QK67, genpept CAK47961.1)

Organism: Aspergillus niger (strain ATCC MYA-4892 / CBS 513.88 / FGSC A1513)
Cofactors: Heme, Fe

Reaction 1: biaryl bond formation. Regio- and stereoselective oxidative phenolic coupling of 7-demethylsiderin monomers forming the bicoumarin P-orlandin
  COc1cc(=O)oc2cc(O)cc(C)c12 => COc1cc(=O)oc2c(-c3c(O)cc(C)c4c(OC)cc(=O)oc34)c(O)cc(C)c12 (intermolecular oxidative phenolic coupling reaction) [intermediate]
  reaction SMARTS: [#6:1]1(-[#6:15]):[#6:7]2:[#6:8](-[#8:13]-[#6:14]):[#6:9]:[#6:10](=[#8:12]):[#8:11]:[#6:6]:2:[#6:5]:[#6:3](-[#8:4]):[#6:2]:1>>[#6:14]-[#8:13]-[#6:8]1:[#6:7]2:[#6:6](:[#6:5](:[#6:3](:[#6:2]:[#6:1]:2-[#6:15])-[#8:4])-[#6:5]2:[#6:6]3:[#6:7](:[#6:8](:[#6:9]:[#6:10](:[#8:11]:3)=[#8:12])-[#8:13]-[#6:14]):[#6:1](-[#6:15]):[#6:2]:[#6:3]:2-[#8:4]):[#8:11]:[#6:10](=[#8:12]):[#6:9]:1
  evidence: Heterologous expression, Knock-out studies; doi:10.1002/anie.201203603, doi:10.1021/jacs.5b06776

References: doi:10.1002/anie.201203603, doi:10.1021/jacs.5b06776